Regulator: (2s)-1-{[5-(3-Methyl-1h-Indazol-5-Yl)pyridin-3-Yl]oxy}-3-Phenylpropan-2-Amine
Type: chemical
Organism: Homo sapiens
Identifier: CID:11314340

Targets:
1. (2s)-1-{[5-(3-Methyl-1h-Indazol-5-Yl)pyridin-3-Yl]oxy}-3-Phenylpropan-2-Amine (chemical) down-regulates the activity of AKT1 by chemical inhibition. PMID 22037378